Members of one enzyme class:

- thiocyanate isomerase. benzyl isothiocyanate = benzyl thiocyanate
- Transferred entry: 5.6.2.1 (DNA topoisomerase)
- Transferred entry: 5.6.2.2 (DNA topoisomerase (ATP-hydrolyzing))
- 2-hydroxychromene-2-carboxylate isomerase. 2-hydroxychromene-2-carboxylate = (3E)-4-(2-hydroxyphenyl)-2-oxobut-3-enoate

These make up enzyme class EC 5.99.1.-: Isomerases > Other isomerases > Other isomerases.
